Organism: Homo sapiens
Source: CORUM
Cell line: HEK293 cells
Purification: coimmunoprecipitation; pull down; surface plasmon resonance
Reference: PMID 16236806

Subunits (2):
- PDZK1 (PDZ domain containing 1): Na(+)/H(+) exchange regulatory cofactor NHE-RF3
- SLC22A11 (solute carrier family 22 member 11): Solute carrier family 22 member 11

Complex: PDZK1-SLC22A11 complex
The association with PDZK1 or NHERF1 enhanced OAT4-mediated E1S transport activities in HEK293 cells (1.2- to 1.4-fold), and the deletion of the OAT4 C-terminal PDZ motif abolished this effect.
Functions: positive regulation of organic acid transport; regulation of monoatomic anion transport
